CellML model, repository msyafiq0195/Hatakeyama: A computational model on the modulation of mitogen-activated protein kinase (MAPK) and Akt pathways in heregulin-induced ErbB signalling

Publication: PMID 12691603

This version of the model has been checked in COR and OpenCell and it runs to replicate the published results. The units have been checked and they are consistent.
ABSTRACT: ErbB tyrosine kinase receptors mediate mitogenic signal cascade by binding a variety of ligands and recruiting the different cassettes of adaptor proteins. In the present study, we examined heregulin (HRG)-induced signal transduction of ErbB4 receptor and found that the phosphatidylinositol 3'-kinase (PI3K)-Akt pathway negatively regulated the extracellular signal-regulated kinase (ERK) cascade by phosphorylating Raf-1 on Ser(259). As the time-course kinetics of Akt and ERK activities seemed to be transient and complex, we constructed a mathematical simulation model for HRG-induced ErbB4 receptor signalling to explain the dynamics of the regulation mechanism in this signal transduction cascade. The model reflected well the experimental results observed in HRG-induced ErbB4 cells and in other modes of growth hormone-induced cell signalling that involve Raf-Akt cross-talk. The model suggested that HRG signalling is regulated by protein phosphatase 2A as well as Raf-Akt cross-talk, and protein phosphatase 2A modulates the kinase activity in both the PI3K-Akt and MAPK (mitogen-activated protein kinase) pathways.
The original paper reference is cited below:
A computational model on the modulation of mitogen-activated protein kinase (MAPK) and Akt pathways in heregulin-induced ErbB signalling, Mariko Hatakeyama, Shuhei Kimura, Takashi Naka, Takuji Kawasaki, Noriko Yumoto, Mio Ichikawa, Jae-Hoon Kim, Kazuki Saito, Mihoro Saeki, Mikako Shirouzu, Shigeyuki Yokoyama, and Akihiko Konagaya, 2003, The Biochemical Journal, 373, 451-463. PubMed ID: 12691603

Component PI3K
  values: kf1 = 0.0012 second order rate constant, kb1 = 0.00076 first order rate constant, kf2 = 0.01 second order rate constant, kb2 = 0.1 first order rate constant, kf3 = 1 first order rate constant, kb3 = 0.01 first order rate constant, kf34 = 0.001 first order rate constant, kb34 = 0 first order rate constant, V4 = 62.5 flux, k4 = 50 nm, kf5 = 0.1 second order rate constant, kb5 = 1 first order rate constant, kf6 = 20 first order rate constant, kb6 = 5 first order rate constant, kf7 = 60 first order rate constant, kb7 = 546 first order rate constant, kf8 = 2040 first order rate constant, kb8 = 15700 second order rate constant, kf9 = 40.8 first order rate constant, kb9 = 0 second order rate constant, V10 = 0.0154 flux, k10 = 340 nm, kf23 = 0.1 second order rate constant, kb23 = 2 first order rate constant, kf24 = 9.85 first order rate constant, kb24 = 0.0985 first order rate constant, kf25 = 45.8 first order rate constant, kb25 = 0.047 second order rate constant, V26 = 2620 flux, k26 = 3680 nm, R = 80 nm, Shc = 1000 nm, PI3K = 10 nm, HRG = 10 nm, R_HRG = 0 nm, R_HRG2 = 0 nm, Internalisation = 0 nm, RP = 0 nm, R_Shc = 0 nm, R_ShP = 0 nm, ShP = 0 nm, R_ShGS = 0 nm, ShGS = 0 nm, GS = 10 nm, R_PI3K = 0 nm, R_PI3Kstar = 0 nm, PI3Kstar = 0 nm, two = 2
  d(R)/dtime = (-kf1) * R * HRG + kb1 * R_HRG
  d(HRG)/dtime = (-kf1) * R * HRG + kb1 * R_HRG
  d(R_HRG)/dtime = kf1 * R * HRG - kb1 * R_HRG - two * (kf2 * R_HRG * R_HRG - kb2 * R_HRG2)
  d(R_HRG2)/dtime = kf2 * R_HRG * R_HRG - kb2 * R_HRG2 - (kf3 * R_HRG2 - kb3 * RP) + V4 * RP / (k4 + RP)
  d(RP)/dtime = kf3 * R_HRG2 - kb3 * RP - V4 * RP / (k4 + RP) - (kf5 * RP * Shc - kb5 * R_Shc) + kf8 * R_ShP - kb8 * ShGS * RP - (kf23 * RP * PI3K - kb23 * R_PI3K) + kf25 * R_PI3Kstar - kb25 * RP * PI3Kstar - (kf34 * RP - kb34 * Internalisation)
  d(Internalisation)/dtime = kf34 * RP - kb34 * Internalisation
  d(R_Shc)/dtime = kf5 * RP * Shc - kb5 * R_Shc - (kf6 * R_Shc - kb6 * R_ShP)
  d(Shc)/dtime = -(kf5 * RP * Shc - kb5 * R_Shc) + V10 * ShP / (k10 + ShP)
  d(R_ShP)/dtime = kf6 * R_Shc - kb6 * R_ShP - (kf7 * R_ShP - kb7 * R_ShGS)
  d(GS)/dtime = -(kf7 * R_ShP - kb7 * R_ShGS) + kf9 * ShGS - kb9 * GS * ShP
  d(ShP)/dtime = kf9 * ShGS - kb9 * GS * ShP - V10 * ShP / (k10 + ShP)
  d(R_ShGS)/dtime = kf7 * R_ShP - kb7 * R_ShGS - (kf8 * R_ShP - kb8 * ShGS * RP)
  d(ShGS)/dtime = kf8 * R_ShP - kb8 * ShGS * RP - (kf9 * ShGS - kb9 * GS * ShP)
  d(R_PI3K)/dtime = kf23 * RP * PI3K - kb23 * R_PI3K - (kf24 * R_PI3K - kb24 * R_PI3Kstar)
  d(PI3K)/dtime = -(kf23 * RP * PI3K - kb23 * R_PI3K) + V26 * PI3Kstar / (k26 + PI3Kstar)
  d(R_PI3Kstar)/dtime = kf24 * R_PI3K - kb24 * R_PI3Kstar - (kf25 * R_PI3Kstar - kb25 * RP * PI3Kstar)
  d(PI3Kstar)/dtime = kf25 * R_PI3Kstar - kb25 * RP * PI3Kstar - V26 * PI3Kstar / (k26 + PI3Kstar)
Component RasGDPtoRasGTP
  values: RasGTP = 0 nm, kf11 = 0.222 first order rate constant, k11 = 0.181 nm, V12 = 0.289 flux, k12 = 0.0571 nm, RasGDP = 120 nm
  d(RasGDP)/dtime = (-kf11) * ShGS * RasGDP / (k11 + RasGDP) + V12 * RasGTP / (k12 + RasGTP)
  d(RasGTP)/dtime = kf11 * ShGS * RasGDP / (k11 + RasGDP) - V12 * RasGTP / (k12 + RasGTP)
Component RAF
  values: RAF_star = 100 nm, kf13 = 1.53 first order rate constant, k13 = 11.7 nm, kf14 = 0.00673 first order rate constant, k14 = 8.07 nm, E = 7 nm, RAF = 0 nm
  d(RAF)/dtime = kf14 * (Akt_PIPP + E) * RAF_star / (k14 + RAF_star) - kf13 * RasGTP * RAF / (k13 + RAF)
  d(RAF_star)/dtime = (-kf14) * (Akt_PIPP + E) * RAF_star / (k14 + RAF_star) + kf13 * RasGTP * RAF / (k13 + RAF)
Component Akt
  values: Akt_PIPP = 0 nm, kf27 = 16.9 first order rate constant, k27 = 39.1 nm, V28 = 17000 flux, k28 = 9.02 nm, kf29 = 507 second order rate constant, kb29 = 234 first order rate constant, V30 = 20000 flux, k30 = 80000 nm, kf31 = 0.107 first order rate constant, k31 = 4.35 nm, V32 = 20000 flux, k32 = 80000 nm, kf33 = 0.211 first order rate constant, k33 = 12 nm, k16 = 2200 nm, k18 = 60 nm, P = 800 nm, PIP3 = 0 nm, Akt = 10 nm, Akt_PIP3 = 0 nm, Akt_PIP = 0 nm, PP2A = 11.4 nm, one = 1
  d(P)/dtime = V28 * PIP3 / (k28 + PIP3) - kf27 * PI3Kstar * P / (k27 + P)
  d(PIP3)/dtime = (-V28) * PIP3 / (k28 + PIP3) + kf27 * PI3Kstar * P / (k27 + P) - (kf29 * PIP3 * Akt - kb29 * Akt_PIP3)
  d(Akt)/dtime = -(kf29 * PIP3 * Akt - kb29 * Akt_PIP3)
  d(Akt_PIP3)/dtime = kf29 * PIP3 * Akt - kb29 * Akt_PIP3 - V30 * Akt_PIP3 / (k30 * (one + Akt_PIP / k32) + Akt_PIP3) + kf31 * PP2A * Akt_PIP / (k31 * (one + MEKP / k16 + MEKPP / k18 + Akt_PIPP / k33) + Akt_PIP)
  d(Akt_PIP)/dtime = V30 * Akt_PIP3 / (k30 * (one + Akt_PIP / k32) + Akt_PIP3) - kf31 * PP2A * Akt_PIP / (k31 * (one + MEKP / k16 + MEKPP / k18 + Akt_PIPP / k33) + Akt_PIP) - V32 * Akt_PIP / (k32 * (one + Akt_PIP3 / k30) + Akt_PIP) + kf33 * PP2A * Akt_PIPP / (k33 * (one + MEKP / k16 + MEKPP / k18 + Akt_PIP / k31) + Akt_PIPP)
  d(Akt_PIPP)/dtime = V32 * Akt_PIP / (k32 * (one + Akt_PIP3 / k30) + Akt_PIP) - kf33 * PP2A * Akt_PIPP / (k33 * (one + MEKP / k16 + MEKPP / k18 + Akt_PIP / k31) + Akt_PIPP)
Component MEK
  values: MEKPP = 0 nm, PP2A = 11.4 nm, MEKP = 0 nm, MEK = 120 nm, kf15 = 3.5 first order rate constant, k15 = 317 nm, kf16 = 0.058 first order rate constant, k16 = 2200 nm, kf17 = 2.9 first order rate constant, k17 = 317 nm, kf18 = 0.058 first order rate constant, k18 = 60 nm, k31 = 4.35 nm, k33 = 12 nm, one = 1
  d(MEK)/dtime = (-kf15) * RAF_star * MEK / (k15 * (one + MEKP / k17) + MEK) + kf16 * PP2A * MEKP / (k16 * (one + MEKPP / k18 + Akt_PIP / k31 + Akt_PIPP / k33) + MEKP)
  d(MEKP)/dtime = kf15 * RAF_star * MEK / (k15 * (one + MEKP / k17) + MEK) - kf16 * PP2A * MEKP / (k16 * (one + MEKPP / k18 + Akt_PIP / k31 + Akt_PIPP / k33) + MEKP) - kf17 * RAF_star * MEKP / (k17 * (one + MEK / k15) + MEKP) + kf18 * PP2A * MEKPP / (k18 * (one + MEKP / k16 + Akt_PIP / k31 + Akt_PIPP / k33) + MEKPP)
  d(MEKPP)/dtime = kf17 * RAF_star * MEKP / (k17 * (one + MEK / k15) + MEKP) - kf18 * PP2A * MEKPP / (k18 * (one + MEKP / k16 + Akt_PIP / k31 + Akt_PIPP / k33) + MEKPP)
Component ERK
  values: MKP3 = 2.4 nm, ERK = 1000 nm, ERKP = 0 nm, ERKPP = 0 nm, kf19 = 9.5 first order rate constant, k19 = 146000 nm, kf20 = 0.3 first order rate constant, k20 = 160 nm, kf21 = 16 first order rate constant, k21 = 146000 nm, kf22 = 0.27 first order rate constant, k22 = 60 nm, one = 1
  d(ERK)/dtime = (-kf19) * MEKPP * ERK / (k19 * (one + ERKP / k21) + ERK) + kf20 * MKP3 * ERKP / (k20 * (one + ERKPP / k22) + ERKP)
  d(ERKPP)/dtime = kf21 * MEKPP * ERKP / (k21 * (one + ERK / k19) + ERKP) - kf22 * MKP3 * ERKPP / (k22 * (one + ERKP / k20) + ERKPP)
  d(ERKP)/dtime = kf19 * MEKPP * ERK / (k19 * (one + ERKP / k21) + ERK) - kf20 * MKP3 * ERKP / (k20 * (one + ERKPP / k22) + ERKP) - kf21 * MEKPP * ERKP / (k21 * (one + ERK / k19) + ERKP) + kf22 * MKP3 * ERKPP / (k22 * (one + ERKP / k20) + ERKPP)